Organism: Mycobacterium sp. (strain KMS)

Sub-pathway: 1-deoxy-D-xylulose 5-phosphate from D-glyceraldehyde 3-phosphate and pyruvate
Step 1 of 1: 1-deoxy-D-xylulose-5-phosphate synthase, gene dxs (Mkms_2254), UniProt A1UF44, EC 2.2.1.7
  D-glyceraldehyde 3-phosphate + pyruvate + H(+) = 1-deoxy-D-xylulose 5-phosphate + CO2 [RHEA:12605]
  Cofactors: Mg(2+), thiamine diphosphate
  Evidence for the pathway: by sequence model

Pathway: 1-deoxy-D-xylulose 5-phosphate biosynthesis (metabolic intermediate biosynthesis) in Mycobacterium sp. (strain KMS).
